TFCP2 (transcription factor CP2)
Homo sapiens, TRRUST v2

Content: regulatory links found by sentence-based text mining and checked by hand

Activated targets (3):
- PAX6 (paired box 6): PMID 11574690
- SPP1 (secreted phosphoprotein 1): PMID 20404171, 21703197
- TF (transferrin): PMID 20796026

Targets, direction not stated (6):
- A2M (alpha-2-macroglobulin): PMID 10455131
- FGA (fibrinogen alpha chain): PMID 10455131
- GSK3B (glycogen synthase kinase 3 beta): PMID 16973241
- SRY (sex determining region Y): PMID 19902333
- TYMS (thymidylate synthetase): PMID 16973241, 19622726
- WT1 (WT1 transcription factor): PMID 10455131
